Biphenyl degradation in Pseudomonas sp. (strain KKS102)

Class: Xenobiotic degradation

Member: 4-hydroxy-2-oxovalerate aldolase, gene bphF, UniProt P51014, EC 4.1.3.39
  (S)-4-hydroxy-2-oxopentanoate = acetaldehyde + pyruvate [RHEA:22624]

Sub-pathway: 2-hydroxy-2,4-pentadienoate and benzoate from biphenyl
Step 1 of 4: Biphenyl dioxygenase subunit alpha, gene bphA1, UniProt Q52438, EC 1.14.12.18
  biphenyl + NADH + O2 + H(+) = (2R,3S)-3-phenylcyclohexa-3,5-diene-1,2-diol + NAD(+) [RHEA:18165]
  Cofactors: [2Fe-2S] cluster, Fe cation
Step 1 of 4: Biphenyl dioxygenase subunit beta, gene bphA2, UniProt Q52439, EC 1.14.12.18
  biphenyl + NADH + O2 + H(+) = (2R,3S)-3-phenylcyclohexa-3,5-diene-1,2-diol + NAD(+) [RHEA:18165]
Step 2 of 4: Cis-2,3-dihydrobiphenyl-2,3-diol dehydrogenase, gene bphB, UniProt P50206, EC 1.3.1.56
  (2R,3S)-3-phenylcyclohexa-3,5-diene-1,2-diol + NAD(+) = biphenyl-2,3-diol + NADH + H(+) [RHEA:17033]
Step 3 of 4: Biphenyl-2,3-diol 1,2-dioxygenase, gene bphC, UniProt P17297, EC 1.13.11.39
  biphenyl-2,3-diol + O2 = 2-hydroxy-6-oxo-6-phenylhexa-2,4-dienoate + H(+) [RHEA:14413]
  Cofactors: Fe(2+)
Step 4 of 4: 2-hydroxy-6-oxo-6-phenylhexa-2,4-dienoate hydrolase, gene bphD, UniProt P17548, EC 3.7.1.8
  2,6-dioxo-6-phenylhexa-3-enoate + H2O = 2-oxopent-4-enoate + benzoate + H(+) [RHEA:17161]
  Function: Catalyzes an unusual C-C bond hydrolysis of 2-hydroxy-6-oxo-6-phenylhexa-2,4-dienoic acid (HOPDA) to produce benzoic acid and 2-hydroxy-2,4-pentadienoic acid (HPD).
  Evidence for the pathway: by sequence model
